Pathway figure: Antitumor effects of fecal microbiota transplantation: Implications for microbiome modulation in cancer treatment
Paper: Antitumor effects of fecal microbiota transplantation: Implications for microbiome modulation in cancer treatment. Hui Xu, et al. Front Immunol. 2022;13:949490. PMC9513044, F1
Possible Homo sapiens genes, matched automatically to the figure's text: ARG1, NOS2, STAT3

Caption: Gut-microbiome-mediated mechanisms of oncogenesis and progression. Factors such as the host genetics, unhealthy dietary components, medication, and aging cause gut dysbiosis. Inflammatory markers such as TNF-α and interleukins such as IL-17 are activated by the corresponding pathogenic microbial strains via the NF-κB or STAT3 pathways thereby inducing cell proliferation. Microbial strains such as Segmented filamentous bacteria (SFB) are effective inducers of Th17 cells in the SILP. E. coli induces DNA damage and thus promotes tumorigenesis through the release of virulent substances such as coliphage. Clostridium nucleatum activates the differentiation of myeloid-derived suppressor cells (MDSCs) and further induces reactive oxygen species (ROS), leading to MutL homolog 1 (MLH-1) methylation and microsatellite instability (MSI), leading to tumor progression. Activated MDSCs also inhibit T cell differentiation and promote tumor progression through activation of Arg1 and NOS2-mediated antitumor immunity (adapted from ). F, nucleatum also stimulates cell proliferation through activation of the Wnt/β-linked protein pathway. Many components of our daily diet are metabolized by bacteria in the digestive tract and produce the corresponding metabolites such as secondary bile acids, which promote carcinogenesis. Furthermore, intestinal microbiota, microbial metabolites, immune cells and cytokines can also produce carcinogenic effects at different sites in the distal part of the body through blood circulation. (The figure was created with Biorender.com).
